KAR1 (SGD:S000005132)
GO-CAM causal activity model. Organism: Saccharomyces cerevisiae S288C.

Annotated activities:
- KAR1 acts in spindle pole body duplication [mutant phenotype: PMID 3030557]
- KAR1 acts in karyogamy involved in conjugation with cellular fusion [mutant phenotype: PMID 1607389]
- KAR1 has protein binding; input SPC72 [physical interaction: PMID 10428957]
- KAR1 has protein binding; input CDC31 [physical interaction: PMID 8188750]
Other statements:
- KAR1 (located in endoplasmic reticulum) [high throughput direct assay: PMID 26928762]
- KAR1 (located in half bridge of spindle pole body) [direct assay: PMID 10428957]